A biochemical reaction

Equation
CMP-N-acetylneuraminate + N-Acetyllactosamine <=> CMP + alpha-N-Acetylneuraminyl-2,6-beta-D-galactosyl-1,4-N-acetyl-beta-D-glucosamine

Compounds
CMP (C00055, C9H14N3O8P)
CMP-N-acetylneuraminate (C00128, C20H31N4O16P)
N-Acetyllactosamine (C00611, C14H25NO11)
alpha-N-Acetylneuraminyl-2,6-beta-D-galactosyl-1,4-N-acetyl-beta-D-glucosamine (C04886, C25H42N2O19)

Substrate-product pairs
CMP / CMP-N-acetylneuraminate (RC00009)
N-Acetyllactosamine / alpha-N-Acetylneuraminyl-2,6-beta-D-galactosyl-1,4-N-acetyl-beta-D-glucosamine (RC00247)

This reaction is CMP-N-acetylneuraminate:beta-D-galactosyl-1,4-N-acetyl-beta-D--glucosamine alpha-2,6-N-acetylneuraminyltransferase.
KEGG reaction R04532

Enzymes
2.4.99.2 Transferred to (EC 2.4.3.1)

Comment
Same as: R06188

Cross-references
RHEA: 11839
